# NSD2 (nuclear receptor binding SET domain protein 2)

Organism: Homo sapiens
Source: OmniPath curated transcription factor targets

Targets, with the resources that list them (3):
- CDKN2A (cyclin dependent kinase inhibitor 2A): CollecTRI, HTRI, HTRIdb; PMID 19340300
- AR (androgen receptor): CollecTRI, TRRUST; PMID 19481544
- ID1 (inhibitor of DNA binding 1): CollecTRI, TRRUST; PMID 16115125
